Regulon: STP2 regulon (part 4 of 6)
Species: Candida albicans SC5314
Database: YEASTRACT+
Systematic name: C1_13350W_A
Product: Stp2p
Targets: 6019 genes: 0 with DNA binding evidence, 6019 with expression evidence, 0 with both
Sign: positive means that the factor raises the gene's expression

SDH4, SEC14, SEC72, SEN2, SER1, SER2, SER33, SET6, SFL1, SHM2, SIK1, SIM1, SIP5, SKP1, SLY41, SMM1, SNO1, SNQ2, SNZ1, SOD1, SOD2, SOK1, SOU1, SPB1, SPE1,
SPE3, SPO1, SPR28, SRP40, SSB1, SSF1, SSP96, SSZ1, STP4, SUB2, SUI3, SUL2, SUR2, SUV3, TAR1, TEF1, TEF2, TFS1, THI4, THR1, THR4, TIF, TIF11, TIF3, TIF35,
TIF5, TIM17, TIM23, TIM9, TMA19, TNA1, TOA2, TOM22, TOM40, TOM6, TOM7, TOP1, TPO3, TPO5, TPT1, TRM2, TRP3, TRP4, TRP99, TRX1, TRY4, TTR1, TYS1, UBC8, UBI3,
UBP1, UGA4, UME7, URA2, URA3, URA5, UTP13, UTP15, UTP18, UTP21, UTP4, UTP5, UTP8, UTP9, VPS35, VPS36, VRG4, WH11, XOG1, XUT1, YBN5, YBP1, YCP4, YHB1, YHM1,
YIM1, YML6, YOR1, YPT31, YST1, YTM1, YUH2, YWP1, ZCF1, ZCF22, ZCF25, ZCF29, ZCF32, ZCF5, ZPR1, ZUO1, ZWF1, tL(UAG)1mt, tM(CAU)5mt, tS(UGA)4mt

RNA-seq analysis - WT vs TF Deletion (indirect evidence; PMID 36224215). Strain SC5314. Condition: Overnight YPD precultures (30 °C, 180 rpm, normoxia), grown under hypoxic (1% O₂, 0.1% CO₂) conditions, biofilm induced with RPMI at OD600 0.5 in six-well plates, non-adherent cells removed after 90 min, and adherent cells cultured for 48 h with shaking (180 rpm) at 37 °C. Transcription factor gene deletion. Genes positively regulated (1382):
AAH1, AAT21, ABP1, ABP140, ABZ1, ADAEC, ADE17, ADE8, VIP1, AFT2, AGA1, AGE2, AGP2, AHA1, AHP1, AHP2, ALG1, ALG2, ALO1, ALS2, ALS4, ALS9, APA2, APE2, APN2,
APT1, ARC1, ARE2, ARG11, ARL3, ARO10, ARP2, ARP4, ARP8, ARP9, ARX1, ASC1, ASF1, ASH2, ASR1, ASR2, ATP14, ATP3, ATP4, ATP5, AUR1, BAS1, BEM1, BET4, BFR1,
BMH1, BMS1, BRF1, BRG1, BUD21, BUD22, BUD23, BUR2, C1_00160C_A, C1_00210C_A, C1_00270W_A, C1_00320W_A, C1_00540C_A, C1_00810W_A, TRI1, TSC13, C1_01150C_A, C1_01160C_A, C1_01250W_A, HOT1, C1_01470W_A, C1_01510W_A, C1_01530C_A, C1_01680C_A, C1_01860W_A,
C1_01910W_A, C1_02090C_A, C1_02370C_A, C1_02430C_A, C1_02440C_A, C1_02450C_A, C1_02800W_A, C1_02850W_A, C1_03050W_A, C1_03150C_A, C1_03180W_A, C1_03240W_A, C1_03280W_A, C1_03370W_A, C1_03430W_A, C1_03510C_A, C1_03620C_A, C1_03690W_A, C1_03790C_A, C1_03830C_A, C1_03840W_A, NUE2, C1_04040C_A, C1_04200C_A, C1_04370C_A,
C1_04600C_A, C1_04710C_A, C1_04720W_A, C1_04780C_A, C1_05200C_A, C1_05210C_A, C1_05270C_A, C1_05320C_A, C1_05610W_A, C1_05630C_A, C1_05720W_A, C1_05730W_A, C1_06440C_A, C1_06500W_A, C1_06540C_A, C1_06560W_A, C1_06590C_A, C1_06760C_A, C1_06800W_A, C1_07010W_A, C1_07220W_A, C1_07340W_A, C1_07490C_A, C1_07570C_A, C1_07660W_A,
C1_07690C_A, C1_07780W_A, C1_07790C_A, C1_07820W_A, C1_07950C_A, C1_07960W_A, C1_08110W_A, SFH1, C1_08520C_A, C1_08630W_A, C1_08730W_A, C1_08800W_A, C1_08900W_A, C1_08920W_A, C1_09040C_A, C1_09060C_A, C1_09320C_A, C1_09330W_A, C1_09350W_A, C1_09500W_A, C1_09520C_A, C1_09540W_A, C1_09610W_A, C1_09620C_A, C1_09710C_A,
C1_09840C_A, C1_09910C_A, C1_10090C_A, C1_10170W_A, C1_10250C_A, C1_10340W_A, C1_10470W_A, C1_10540C_A, C1_10620W_A, C1_10880W_A, C1_10890C_A, C1_10910C_A, C1_10950C_A, C1_10960W_A, C1_10970W_A, C1_11000C_A, C1_11020W_A, C1_11050W_A, C1_11120C_A, C1_11160C_A, C1_11410C_A, C1_11560C_A, C1_11600W_A, C1_11770C_A, C1_11900C_A,
C1_11910W_A, C1_11920W_A, C1_11930W_A, CWP419, C1_12000C_A, C1_12180C_A, C1_12330W_A, C1_12350W_A, C1_12370W_A, C1_12570C_A, C1_12630C_A, C1_12670C_A, C1_12680W_A, C1_12690C_A, C1_12760W_A, C1_12800W_A, C1_12980W_A, C1_13010W_A, C1_13040C_A, C1_13060C_A, C1_13130C_A, C1_13270W_A, CGA1, C1_13370W_A, C1_13380W_A,
C1_13820C_A, C1_14080W_A, C1_14160W_A, RSC8, C2_00110W_A, C2_00220C_A, C2_00820W_A, C2_00840W_A, C2_00860C_A, C2_00880W_A, C2_01030W_A, C2_01060C_A, C2_01070W_A, C2_01160W_A, C2_01220W_A, C2_01230W_A, C2_01260W_A, RPN9, NRI1, ENT2, C2_01420C_A, C2_01680C_A, C2_01740C_A, C2_01750C_A, C2_01820C_A,
C2_01860C_A, C2_01900C_A, C2_01930C_A, C2_02120W_A, C2_02230C_A, C2_02260W_A, C2_02270C_A, C2_02280W_A, C2_02410W_A, SDH8, C2_02630W_A, C2_02720W_A, ECS3, C2_02920W_A, C2_02930C_A, C2_03130W_A, C2_03360W_A, C2_03550C_A, C2_03560C_A, C2_03800C_A, C2_03830W_A, C2_03950W_A, C2_03970W_A, C2_04080W_A, C2_04120C_A,
TIF33, C2_04520C_A, C2_04570W_A, C2_04700C_A, C2_04730W_A, C2_04790C_A, C2_04960C_A, C2_05050C_A, C2_05080C_A, C2_05160C_A, C2_05270W_A, C2_05300C_A, C2_05330C_A, C2_05410W_A, C2_05490W_A, C2_05530C_A, SNP1, C2_05600W_A, C2_05640W_A, C2_05670C_A, C2_05710C_A, OSH4, C2_05750W_A, C2_05810W_A, C2_05820W_A,
C2_05830C_A, C2_05850C_A, C2_06120C_A, C2_06280C_A, C2_06350C_A, C2_06410W_A, C2_06480W_A, C2_06530W_A, SKY2, C2_06660W_A, C2_06740W_A, C2_06800C_A, C2_06850W_A, C2_07000W_A, C2_07010W_A, C2_07030C_A, C2_07040W_A, ZTA1, C2_07110C_A, C2_07290W_A, C2_07360W_A, C2_07680W_A, C2_07690W_A, C2_07810W_A, C2_08030W_A,
C2_08160C_A, C2_08180C_A, YCK22, C2_08320C_A, C2_08330W_A, C2_08530C_A, C2_08840W_A, FPK1, IRF1, C2_09040W_A, C2_09160W_A, C2_09310C_A, RHA1, C2_09500W_A, C2_09590C_A, C2_09650W_A, C2_09660W_A, C2_09760W_A, C2_09820W_A, C2_09880C_A, PPR7, MIG2, C2_10680W_A, C2_10700C_A, C2_10740C_A,
C2_10790C_A, C2_10810W_A, C2_10820C_A, C3_00100W_A, C3_00340W_A, C3_00360W_A, C3_00450C_A, C3_00510W_A, C3_00590W_A, C3_00640W_A, EIS1, C3_00950C_A, C3_01140W_A, C3_01170W_A, C3_01210C_A, C3_01260C_A, C3_01430W_A, C3_01520C_A, C3_01560W_A, C3_01660W_A, C3_01680C_A, SCM3, C3_01850W_A, C3_02020W_A, C3_02040C_A,
C3_02180C_A, C3_02290W_A, C3_02350W_A, PET111, C3_02840W_A, C3_02850C_A, C3_03270W_A, C3_03370C_A, C3_03510C_A, C3_03540W_A, C3_03670W_A, C3_03680W_A, C3_03740W_A, C3_03820C_A, C3_04210W_A, C3_04370C_A, C3_04510W_A, C3_04810C_A, C3_04840C_A, C3_05080W_A, C3_05120C_A, C3_05140C_A, C3_05150W_A, C3_05160C_A, C3_05280C_A,
C3_05320W_A, C3_05430W_A, C3_05440C_A, C3_05800W_A, C3_06110C_A, C3_06370C_A, C3_06530W_A, C3_06540C_A, C3_06560W_A, C3_06630W_A, C3_06700C_A, C3_06760W_A, C3_06970W_A, C3_07140C_A, C3_07240W_A, C3_07280C_A, C3_07290W_A, C3_07370W_A, C3_07390C_A, C3_07400W_A, C3_07420W_A, C3_07550C_A, C3_07600W_A, C3_07650C_A, C3_07670W_A,
C3_07690C_A, C3_07800C_A, C4_00050W_A, C4_00410W_A, MMM1, C4_00590C_A, C4_00660W_A, C4_00690C_A, C4_00750C_A, C4_00770C_A, C4_00810C_A, C4_00940W_A, C4_01500W_A, C4_01560C_A, C4_01570C_A, C4_01630C_A, C4_01650C_A, C4_01660W_A, TAP42, C4_01710C_A, C4_01720C_A, C4_01730C_A, C4_01830C_A, C4_01840C_A, C4_02090C_A,
GPI14, C4_02260C_A, C4_02740W_A, C4_02780W_A, C4_02850W_A, C4_02880C_A, C4_02930W_A, C4_03130W_A, C4_03140C_A, C4_03190W_A, CPD2, AIF1, C4_03410W_A, C4_03730C_A, C4_03740W_A, C4_03830W_A, C4_03850W_A, C4_03930C_A, C4_04110W_A, C4_04390W_A, C4_04400C_A, C4_04490C_A, C4_04500C_A, C4_04560C_A, C4_04650W_A,
C4_04800W_A, C4_04810C_A, C4_04820C_A, C4_05010W_A, HUB1, C4_05180C_A, C4_05230C_A, C4_05330C_A, C4_05360C_A, C4_05400C_A, C4_05580C_A, C4_05590W_A, SEG1, C4_05810W_A, C4_05850C_A, C4_06210C_A, C4_06420W_A, C4_06680C_A, C4_06740C_A, C4_06790W_A, C4_06840W_A, C4_06850C_A, C4_07010C_A, C4_07080C_A, C4_07130W_A,
C4_07150W_A, C5_00030W_A, C5_00100C_A, C5_00150C_A, C5_00160W_A, C5_00250C_A, C5_00260W_A, C5_00310C_A, C5_00350C_A, C5_00820W_A, C5_01050C_A, C5_01090C_A, C5_01110W_A, C5_01230C_A, C5_01350W_A, C5_01430C_A, C5_01540W_A, C5_01550C_A, C5_01560C_A, C5_01590W_A, C5_01610W_A, C5_01730W_A, C5_01870W_A, C5_01890W_A, C5_02110W_A,
C5_02280C_A, C5_02400W_A, C5_02510C_A, C5_02590C_A, C5_02660C_A, C5_02740W_A, C5_02780W_A, C5_02800C_A, C5_02810W_A, C5_02820C_A, SPT8, C5_02920W_A, C5_03000C_A, SNU66, C5_03410C_A, C5_03430W_A, C5_03490C_A, C5_03550W_A, C5_03630C_A, C5_03800W_A, C5_03850W_A, C5_04290C_A, C5_04340W_A, C5_04470C_A, C5_04530W_A,
C5_04610W_A, C5_04720C_A, C5_04840C_A, C5_04910W_A, MSS2, C5_05140W_A, C5_05150C_A, C5_05250C_A, C5_05270C_A, C5_05340W_A, C5_05350W_A, C6_00190W_A, C6_00390W_A, C6_00500C_A, C6_00550W_A, C6_00560W_A, C6_00640C_A, C6_00690W_A, C6_00700C_A, C6_00760W_A, C6_00800C_A, AEP1, C6_01040C_A, C6_01200W_A, C6_01220C_A,
C6_01350W_A, C6_01360W_A, C6_01420C_A, PMP1, C6_01540C_A, C6_01550C_A, C6_01560W_A, C6_01850W_A, C6_01890C_A, C6_01960W_A, C6_01980C_A, C6_02150C_A, C6_02230W_A, C6_02280W_A, C6_02350C_A, C6_02380W_A, C6_02420W_A, C6_02430W_A, C6_02470W_A, C6_02490C_A, C6_02560W_A, C6_02690C_A, C6_02900C_A, C6_03070C_A, C6_03110C_A,
C6_03180C_A, EMF1, C6_03220W_A, C6_03330C_A, C6_03390W_A, C6_03440W_A, C6_03730C_A, PHO80, C6_03910C_A, C6_03960W_A, C6_04080W_A, C6_04100W_A, C6_04110W_A, C6_04190C_A, C6_04240W_A, C6_04280W_A, C6_04340W_A, C6_04450W_A, C6_04530C_A, C7_00160C_A, C7_00330C_A, C7_00420C_A, C7_00450C_A, C7_00580C_A, C7_00590W_A,
C7_00680W_A, C7_00810W_A, C7_00830C_A, C7_01010W_A, C7_01030C_A, C7_01190W_A, C7_01210C_A, C7_01270C_A, C7_01350C_A, FMP28, QCE1, C7_01490W_A, C7_01650W_A, C7_01680C_A, C7_01910C_A, C7_01950W_A, C7_02100W_A, C7_02110W_A, C7_02120C_A, C7_02260W_A, C7_02280W_A, C7_02340C_A, C7_02450W_A, C7_02460C_A, C7_02540W_A,
C7_03030W_A, C7_03270W_A, C7_03400C_A, C7_03480W_A, C7_03560W_A, C7_03590C_A, C7_03800W_A, C7_03850W_A, C7_03880C_A, C7_03990C_A, C7_04140C_A, C7_04200C_A, CAK1, CAM1, CAM1-1, CAN2, CAR1, CAR2, CBF1, CBP1, CCC2, CCN1, CCT7, CCW14, CDC14,
CDC19, CDC23, CDC34, CDC37, CDC45, CDC46, CDC47, CDC54, CDC68, CDL1, CEF3, CFL2, CGT1, CHT2, CHT3, CIC1, CKA1, CKA2, CKB2, CLG1, CMK1, CNS1, CNT, COF1, COG4,
COX13, CPR3, CPR6, CR_00280C_A, CR_00290W_A, CR_00310C_A, CR_00460C_A, CR_00670C_A, CR_00690C_A, CR_00820C_A, PRP40, CR_01070W_A, CR_01370C_A, CR_01380W_A, CR_01410C_A, CR_01550C_A, CR_01560W_A, PRP24, CR_01710W_A, CR_01780W_A, CR_01810C_A, CR_01950W_A, CR_02030C_A, CR_02420W_A, CR_02550C_A,
CR_02610C_A, CR_02680W_A, CR_02690W_A, CR_02770C_A, CR_02890C_A, CR_03000C_A, DOM34, CR_03180W_A, CR_03200C_A, CR_03310C_A, CR_03320C_A, CR_03360W_A, CR_03530W_A, CR_03560W_A, CR_03940W_A, CR_03950W_A, CR_03980W_A, CR_04020C_A, SEC63, CR_04110W_A, CR_04140W_A, CR_04160C_A, CR_04170W_A, CR_04240C_A, CR_04300W_A,
CR_04330W_A, CR_04370W_A, CR_04560C_A, CR_04580W_A, CR_04710W_A, CR_04750W_A, CR_04920W_A, CR_05140W_A, MDM36, VPS75, CR_06040W_A, CR_06070W_A, CR_06450W_A, CR_06650C_A, CR_06690C_A, CR_06840W_A, CR_07020W_A, CR_07030C_A, CR_07320C_A, CR_07350W_A, SMB1, FUN30, CR_07660C_A, DBP6, CR_08110W_A,
CR_08190W_A, CR_08260C_A, CR_08470W_A, CR_08500W_A, CR_08580C_A, CR_09070C_A, CR_09110C_A, CR_09140C_A, CR_09150W_A, CR_09490W_A, CR_09510C_A, CR_09660W_A, CR_09740W_A, CR_09800C_A, CR_09810W_A, CR_10170C_A, CR_10180W_A, CR_10260W_A, CR_10410C_A, CR_10470C_A, CR_10630W_A, CR_10730C_A, CSM1, CR_10750C_A, CSA1,
CSA2, CSI2, CSM3, CSP37, CSR1, CTA4, CTA8, CTA9, CTR1, CUP2, CUP9, CYK3, CYM1, CYP1, CYS3, CYS4, DAK2, DAL81, DAO2, DBP2, DBP3, DBP5, DBP7, DBP8, DCG1,
DCR1, DDR48, DED1, DED81, DEF1, DIM1, DIP2, DIP5, DNA2, DOT4, DOT5, DPS1-1, DRG1, DRS1, DUN1, DUR4, EAF3, EBP7, ECM1, ECM14, ECM33, ECM4, EDC3, EGD1, EIF4E,
ELA1, ELF1, ELP3, EMC9, EMP24, ENP1, ENP2, ERB1, ERD1, ERF1, ERG2, ERG25, ERG251, ERG28, ERG3, ERG5, ERO1, ESC4, EXO1, FAL1, FCR3, FCY21, FCY24, FDH1, FEN1,
FET31, FET34, FET99, FGR13, FGR17, FGR29, FGR41, FKH2, FLC1, FLO8, FRE10, FRE30, FRE7, FRP1, FRP2, FRS1, FTH1, FTR1, FZO1, GAD1, GAL4, GAP1, GAP2, GAP4, GAP5,
GAP6, GAR1, GCD1, GCD11, GCD2, GCD6, GCD7, GCF1, GCR3, GCS1, GDA1, GDS1, GGA2, GIN1, GIN4, GLC7, GLE2, GLK4, GLO1, GLO2, GLY1, GNP1, GOA1, GPD2, GPI19,
GPM1, GPX3, GRE2, GRF10, GRS1, GUA1, GUK1, GUS1, GUT2, GVP36, GZF3, HAC1, HAP2, HAP3, HAP43, HAP5, HAS1, HBR3, HCA4, HCM1, HCR1, HEM1, HEM15, HEM3, HGH1,
HGT19, HGT5, HHT21, HIP1, HMT1, HMX1, HRK1, HRR25, HSM3, HSP12, HSP70, HST2, HTA3, HTB1, HTS1, HXK2, HYS2, IDH1, IDH2, IFA14, IMP4, INT1, IRR1, ISU1, ISY1,
JEM1, JIP5, KAR3, KEL1, KRE30, KRR1, KRS1, KSR1, KTI11, KTI12, LAC1, LAS1, LAT1, LDG3, LEA1, LEM3, LHP1, LKH1, LPD1, LSC1, LSC2, LTV1, MAK16, MAK21, MAK5,
MCD1, MCM3, MCM6, MSC7, MDG1, MDM10, MED1, MED21, MED4, MEF2, MEX67, MFG1, MGE1, MIA40, MIG1, MIS12, MNN13, MNN4, MNT3, MP65, MPP10, C5_01700W_A, MRE11, MRP7, MRPL3,
MRPL37, MRPL40, MRPL8, MRPS9, MRS4, MRS7, MRT4, MSI3, MSS116, MSS4, MSU1, MSW1, MTG1, MTM1, MTR2, MUP1, MVD, NAB3, NAN1, NAP1, NCB2, NCE102, NCS2, NDT80, NHP2,
NIF3, NIP1, NMD3, NMD5, NOC2, NOC4, NOG1, NOG2, NOP1, NOP13, NOP14, NOP15, NOP4, NOP5, NOP6, NOP8, NOT3, NOT4, NPL3, NPR2, NRG1, NSA1, NSP1, NUP159, NUP60,
NUP82, NUP84, NUP85, OCA1, OFD1, OFI1, OXR1, OYE2, PAM17, PAM18, PAN6, PAPALPHA, PBP2, PBS2, PCL1, PDA1, PDC11, PDE2, PDR16, PDX1, PEA2, PEP12, PES1, PET100, PET127,
PGA15, PGA18, PGA31, PGA34, PGA38, PGA53, PGA56, PGA59, PGA6, PGA62, PGA7, PGI1, PHA2, PHM7, PHO100, PHO88, PHO89, PIKALPHA, PIN3, PIN4, PLB2, PMA1, PMI1, PNG2, POL30,
POL5, POP2, POP3, POP4, PRI2, PRP39, PRP42, PRT1, PST2, PST3, PTC2, PTH2, PTR22, PUF3, PUS7, PUT4, PWP1, PZF1, QDR2, RAD50, RAD53, RAM1, RAS2, RAT1, RBE1,
RBF1, RBT5, RFC3, RCL1, REI1, REX3, RFA1, RFG1, RGS2, RHR2, RIB1, RIB3, RIC1, RIX7, RLI1, RLP24, RMS1, RNA1, RNR1, RNR21, RNR22, ROB1, ROD1, ROT1, RPA12,
RPA135, RPA34, RPB4, RPC31, RPC40, RPC53, RPF2, RPG1A, RPL10, RPL10A, RPL11, RPL12, RPL13, RPL14, RPL15A, RPL16A, RPL17B, RPL18, RPL19A, RPL2, RPL20B, RPL21A, RPL23A, RPL24A, RPL25,
RPL27A, RPL28, RPL3, RPL30, RPL32, RPL35, RPL38, RPL42, RPL43A, RPL4B, RPL5, RPL6, RPL7, RPL82, RPL8B, RPL9B, RPM2, RPN4, RPO26, RPO41, RPP0, RPP1, RPP1B, RPP2A, RPS1,
RPS10, RPS14B, RPS15, RPS16A, RPS18, RPS19A, RPS20, RPS21, RPS23A, RPS24, RPS25B, RPS26A, RPS27, RPS28B, RPS42, RPS4A, RPS5, RPS6A, RPS7A, RPS8A, RPS9B, RRN11, RRN3, RRP15, RRP42,
RRP6, RRP8, RRP9, RRS1, RTG1, RTG3, RVB2, RVS162, RVS167, SAM37, SAM4, SAP10, SAP2, SAP5, SAP9, SAS10, SBA1, SCH9, SDA1, SDH1, SEC14, SEC34, SEC65, SEF1, SEF2,
SEN15, SEN2, SFL2, SFU1, SGE1, SGT1, SHA3, SHM1, SHP1, SIK1, SIM1, SIT1, SKN1, SLA1, KER1, SLN1, SLP2, SMF12, SMM1, SMP3, SNU114, SOD3, SOK1, SOL3, SPB1,
SPB4, SPC98, SPE3, SPO1, SPR28, SPT20, SPT3, SRB1, SRP40, SRV2, SSA2, SSB1, SSF1, SSO2, SSR1, SSZ1, STI1, STP2, STP4, SUB2, SUI2, SUR7, SUT1, TAF14, TAL1,
TBF1, TCC1, TDH3, TEC1, TEF1, TEF2, TFS1, THG1, THI13, THR1, TIF, TIF3, TIF4631, TIM10, TIM23, TIM50, TMA19, TOM20, TOM40, TOP1, TOS4, TPO5, TPT1, TRM1, TRR1,
TRY6, TSA1, TSA1B, TSR1, TSR2, TUP1, TYE7, UAP1, UBA1, UBA2, UBA4, UBI3, UBI4, UFE1, ULP1, URA1, URA2, URA7, USO1, USO6, UTP13, UTP18, UTP20, UTP21, UTP22,
UTP4, UTP5, UTP8, UTP9, VTC3, WBP1, WOR2, WRS1, WSC2, YBN5, YCP4, YDJ1, YMX6, YOX1, YRB1, YSA1, YST1, YTM1, ZCF1, ZCF27, ZCF35, ZPR1, ZRT101, ZRT2, ZSF1,
ZUO1, tK(UUU)3, tL(CAA)2, tL(UAA)3, tM(CAU)1, tN(GUU)3, tR(UCU)4

RNA-seq analysis - WT vs TF Deletion (indirect evidence; PMID 36224215). Strain SC5314. Condition: Overnight YPD precultures (30 °C, 180 rpm, normoxia) maintained under normoxic conditions, biofilm induced with RPMI at OD600 0.5 in six-well plates, non-adherent cells removed after 90 min, and adherent cells cultured for 24 h with shaking (180 rpm) at 37 °C. Transcription factor gene deletion. Genes positively regulated (594):
AAP1, AAT21, ABP2, ACS1, ADH1, AIP2, ALA1, ALD5, ALD6, ANP1, APR1, ARG1, ARG3, ARG4, ARO1, ARO10, ASG1, ATF1, ATG15, ATO6, ATP18, AUR1, AVT7, BGL2, BMT5,
BUD20, BUR2, C1_00020C_A, C1_00100C_A, C1_00270W_A, GAC1, C1_01180C_A, C1_02690C_A, PMP5, C1_03270W_A, ARP7, C1_03750W_A, C1_04110W_A, C1_04180W_A, C1_04490W_A, C1_05120W_A, C1_05160C_A, C1_05380C_A, C1_05440C_A, C1_05550C_A, C1_05790W_A, QCR10, C1_06510C_A, C1_06830W_A, C1_06870C_A,
C1_07220W_A, C1_07360W_A, C1_07450W_A, C1_07650W_A, C1_07940W_A, C1_07980C_A, C1_08610C_A, C1_08960W_A, MNN47, C1_09210C_A, RFA3, C1_09780C_A, C1_09790C_A, C1_10060C_A, C1_10130W_A, C1_10850W_A, C1_11270W_A, C1_11320C_A, C1_11580W_A, C1_11670W_A, CIS312, C1_11780W_A, C1_12610W_A, C1_12980W_A, C1_12990W_A,
C1_13000W_A, C1_13040C_A, C1_13100W_A, C1_13130C_A, C1_13500C_A, C1_13770C_A, SMF13, ZMS1, C1_14180W_A, C1_14330W_A, C1_14350W_A, C1_14450C_A, C1_14470W_A, C1_14480W_A, C1_14580C_A, C2_00060C_A, HMA1, C2_00310W_A, C2_00360C_A, C2_00540W_A, C2_00600C_A, C2_00650W_A, C2_00750W_A, C2_00760C_A, C2_00940W_A,
C2_01530C_A, C2_01540W_A, C2_01630W_A, C2_02080W_A, C2_02150C_A, C2_02550C_A, C2_02800W_A, C2_03150C_A, C2_04070C_A, C2_04610C_A, C2_04670W_A, C2_05770W_A, C2_06560W_A, C2_06570C_A, SKY2, C2_07430C_A, C2_07440C_A, C2_07760W_A, C2_08020C_A, C2_08060W_A, C2_08090W_A, C2_08100W_A, C2_08150W_A, C2_08170W_A, C2_08580W_A,
C2_08700C_A, C2_08910C_A, C2_08920W_A, C2_08950W_A, C2_09680W_A, C2_09880C_A, C2_10600W_A, C2_10720C_A, C2_10870W_A, C3_00010C_A, C3_00030C_A, C3_00130C_A, C3_00140W_A, C3_00150W_A, C3_00160C_A, C3_00170C_A, C3_00190W_A, C3_01280W_A, C3_01520C_A, PAL1, STH1, NSG2, C3_02850C_A, C3_02890C_A, C3_02920W_A,
C3_02990C_A, C3_03000W_A, C3_03020W_A, C3_03230C_A, DNF1, MSL5, C3_03440C_A, C3_03680W_A, C3_03690W_A, C3_04330C_A, SNU13, C3_04540C_A, C3_05900W_A, C3_06160C_A, C3_06420C_A, C3_07840C_A, C3_07850W_A, C3_07910W_A, C3_07920W_A, C3_07930C_A, C4_00070C_A, C4_00460C_A, C4_00680W_A, C4_01220C_A, C4_01230C_A,
C4_01300W_A, C4_01340W_A, C4_01600C_A, C4_01610C_A, C4_01620C_A, C4_01630C_A, C4_01800W_A, C4_02510W_A, C4_02520C_A, C4_02930W_A, C4_03000C_A, C4_03460C_A, C4_03480C_A, C4_03690C_A, C4_03830W_A, C4_03950C_A, C4_05350W_A, C4_05440C_A, REV1, C4_06180C_A, C4_06370C_A, C4_07000W_A, C4_07010C_A, C4_07060W_A, C4_07220C_A,
C4_07240W_A, C5_00040C_A, C5_00390C_A, C5_00400C_A, C5_00850C_A, C5_01900C_A, C5_02020C_A, C5_02040W_A, C5_02680W_A, C5_03480C_A, C5_03870C_A, C5_03880C_A, CSU52, C5_04390C_A, C5_05240C_A, C6_00120W_A, C6_00170C_A, C6_00260W_A, C6_01520W_A, C6_02450W_A, C6_02790C_A, C6_03090W_A, C6_03290W_A, C6_03550C_A, C6_03800C_A,
C6_04110W_A, C6_04230W_A, C6_04470C_A, C6_04550C_A, C6_04650W_A, C7_00270W_A, C7_00630C_A, C7_01000C_A, C7_01230C_A, C7_01510W_A, C7_01690W_A, C7_01700W_A, MCP1, C7_02460C_A, C7_02600C_A, DOA10, C7_02960C_A, C7_03310W_A, C7_03860W_A, CAN2, CAN3, CBP1, CCC2, CCH1, CDA2,
CDC6, CDG1, CDR1, CDR11, CDR2, CEK2, CFL4, CHR1, CHS2, CHT3, CLG1, CNH1, CNT, COX11, COX15, COX4, CPA1, CPA2, CRZ1, CR_00060C_A, CR_00990W_A, CR_01670W_A, CR_02320W_A, CR_02430C_A, CR_02460W_A,
CR_02570C_A, CR_02970C_A, CR_03120W_A, CR_03190C_A, CR_03250C_A, CR_03260W_A, VHT1, CR_03480W_A, CR_04940W_A, CR_05330W_A, CR_05370W_A, CR_05540C_A, CR_05550C_A, CR_06040W_A, CR_06060W_A, CR_06100C_A, CR_06190C_A, CR_06200C_A, CR_06210C_A, CR_06220C_A, CR_06550C_A, CR_06580W_A, CR_06600C_A, ICE2, CR_06790C_A,
CR_07120C_A, CR_07540C_A, CR_07910C_A, CR_07940W_A, CR_08140W_A, CR_08270W_A, CR_08480C_A, CR_08720W_A, SLP3, CR_09040W_A, CR_09460C_A, GNP2, CR_10410C_A, CR_10460W_A, CR_10600C_A, CR_10640W_A, CR_10810C_A, SMD1, CSA2, CTR1, CTR2, CUP1, CUP5, DAC1, DAL1,
DAP2, DCK1, DCW1, DED1, DES1, DIP5, DPP3, DRE2, DUR7, DUT1, ECM14, ECM21, ECM22, EHT1, ELP3, ENA21, EPL1, ERG11, EST1, EXM2, FAA21, FAV1, FBP1, FCY21, FCY23,
FEN1, FGR12, FGR24, FGR37, FGR46, FRP1, FRS2, GAP1, GAP2, GAP5, GAP6, GCN4, GDH2, GDH3, GIS2, GIT1, GIT2, GIT3, GLN1, GLT1, GLY1, GNP1, GOR1, GPR1, GRS1,
GSC1, HAL21, HGT12, HGT6, HHT2, HHT21, HIP1, HIR1, HOG1, HOL4, HOS2, HPT1, HRQ2, HSK3, HSP30, HXK1, HYR3, IFU5, IHD1, ILS1, INN1, INO1, IPL1, IQG1, ITS1,
ITS2, JEN1, KAP120, KCS1, KIN3, KOG1, KSP1, KTR2, LAB5, LIP10, LSP1, LYS21, MCA1, MEP1, MEP2, MET13, MGE1, MHP1, MIF2, MLC1, MNN11, MNN14, MNN4, MOH1, MRV2,
MRV4, MRV5, MRV6, MSN5, NBP35, NCE102, NCS2, NDH51, NGT1, NHP6A, NIK1, NMA111, NPR1, NSA2, OPT3, OPT4, PCL5, PEP8, PEX17, PEX4, PGA14, PGA37, PGA38, PGA39, PGA48,
PGA49, PGA5, PGA57, PGA59, PHO100, PHO114, PHO8, PHO89, PHR1, PHR3, PLB3, PMC1, POL93, POR1, POX18, PRB1, PRR2, PRS1, PRS5, PTC7, PTP1, PTR22, PUP1, PUT1, PWP2,
PYC2, QCR8, QDR3, RAD3, RAD51, RBD1, RBT4, RCA1, RDH54, RDN58, REG1, RER2, RFC5, RIM1, RIM11, RMS1, RNR21, RPC11, RPL29, RPL37B, RPL40B, RPP1A, RPR1, RPS21, RPS21B,
RPS30, RRNL, RRNS, RVS161, SAC7, SAH1, SAL6, SAP4, SAP5, SAP6, SAP9, SDH12, SDS24, SFT1, SHM1, SIT1, SKN7, SLF1, SLR1, SMF12, SMF3, SNF7, SNR52, SOD1, SOD3,
SOD6, SOF1, SPL1, SPO72, SPT5, SSU1, STB3, STE11, STF2, STP2, STR2, SUA71, SUI1, SUR7, TES15, TIF, TOK1, TOS4, TPK1, TPS2, TPS3, TRK1, TRP1, TUP1, TUS1,
UBC8, UBI4, UCF1, UGA11, UGA3, URE2, UTR2, VAN1, VID21, VPS1, VPS21, WOR1, XUT1, XYL2, YCS4, YHB1, YME1, YOR1, YPT53, YTH1, ZCF2, ZCF4, tA(AGC)4, tC(GCA)1, tC(GCA)2,
tD(GUC)2, tD(GUC)4, tE(UUC)7, tK(UUU)3, tL(AAG)1, tL(CAA)3, tL(UAA)3, tM(CAU)3, tP(AGG)1, tP(UGG)2, tP(UGG)5, tQ(UUG)1, tR(ACG)1, tR(CCU)1, tS(AGA)1, tT(AGU)6, tV(AAC)4, tV(AAC)5, tV(AAC)6

RNA-seq analysis - WT vs TF Deletion (indirect evidence; PMID 36224215). Strain SC5314. Condition: Overnight YPD precultures (30 °C, 180 rpm, normoxia), grown under hypoxic (1% O₂, 0.1% CO₂) conditions, biofilm induced with RPMI at OD600 0.5 in six-well plates, non-adherent cells removed after 90 min, and adherent cells cultured for 24 h with shaking (180 rpm) at 37 °C. Transcription factor gene deletion. Genes positively regulated (1229):
AAP1, AAT1, ABP2, ACE2, ACF2, ADR1, AFG1, AGE1, AGO1, AHA1, AHR1, AKL1, ALG9, ALO1, ALP1, ALS3, ALS7, ARG81, ARH2, ARO9, ARP8, ASF1, ASG7, ASH1, ASK1,
ATF1, ATG15, ATO1, ATO6, ATO9, ATS1, AVT7, AYR1, BEM1, BEM3, BFA1, BMT1, BMT3, BMT4, BMT5, BMT6, BMT7, BNI1, BNI4, BNR1, BRG1, BRN1, BUB1, BUB3, BUD14,
BUD20, BUL1, BUR2, C1_00270W_A, NAA25, ATG18, C1_00760W_A, C1_00790W_A, C1_00820W_A, C1_00920W_A, C1_01080W_A, GAC1, HOT1, C1_01460W_A, C1_01710W_A, C1_02240W_A, C1_02370C_A, PMP5, C1_02730W_A, C1_03170C_A, C1_03260W_A, C1_03270W_A, C1_03580W_A, C1_03600W_A, C1_03870C_A,
C1_03880C_A, NUE2, C1_04180W_A, C1_04470C_A, C1_04490W_A, C1_04560W_A, C1_04580C_A, C1_04590W_A, NEO1, C1_04640W_A, C1_04960C_A, C1_05120W_A, C1_05160C_A, C1_05280W_A, C1_05320C_A, C1_05440C_A, C1_05450W_A, C1_05520W_A, C1_05540C_A, C1_05550C_A, C1_05800C_A, C1_05920W_A, C1_06000W_A, C1_06030C_A, C1_06190C_A,
C1_06200W_A, C1_06250W_A, C1_06320W_A, C1_06350W_A, C1_06360W_A, C1_06750W_A, C1_06830W_A, C1_06970C_A, C1_07010W_A, C1_07150W_A, C1_07160C_A, C1_07220W_A, C1_07340W_A, C1_07360W_A, C1_07440W_A, C1_07490C_A, C1_07530W_A, C1_07590C_A, C1_07640C_A, C1_07810C_A, C1_08340C_A, YPK1, C1_08730W_A, C1_08900W_A, C1_08960W_A,
C1_09070W_A, C1_09110W_A, C1_09210C_A, C1_09220W_A, C1_09240C_A, C1_09340C_A, C1_09620C_A, RFA3, C1_09780C_A, C1_09790C_A, C1_10140C_A, C1_10190W_A, C1_10230C_A, C1_10340W_A, C1_10510W_A, C1_10920W_A, C1_11140W_A, C1_11180C_A, C1_11250W_A, C1_11260C_A, C1_11270W_A, C1_11280W_A, C1_11430W_A, C1_11670W_A, YSF3,
CIS312, C1_11720W_A, C1_11730W_A, C1_11850W_A, C1_11940C_A, CWP419, POM1, C1_12150C_A, C1_12470W_A, C1_12530C_A, C1_12700W_A, C1_13040C_A, C1_13100W_A, C1_13130C_A, C1_13500C_A, C1_13690C_A, C1_13810W_A, SMF13, APL1, C1_14050C_A, C1_14060W_A, C1_14090W_A, C1_14180W_A, C1_14200W_A, C1_14320C_A,
C1_14330W_A, C1_14350W_A, AEP3, C1_14550C_A, C2_00350W_A, C2_00590W_A, C2_00690W_A, C2_00860C_A, C2_00870W_A, C2_00920W_A, C2_00940W_A, VPS54, C2_01340W_A, C2_01420C_A, C2_01760C_A, C2_01930C_A, C2_02040W_A, C2_02050C_A, ZRT3, C2_02390W_A, C2_02500W_A, C2_02550C_A, C2_02570W_A, C2_02580W_A, C2_02840C_A,
C2_03020C_A, C2_03490C_A, C2_03500W_A, MNN42, C2_03700W_A, MNN41, C2_03890W_A, C2_04070C_A, C2_04330C_A, C2_04400W_A, C2_04500W_A, C2_04610C_A, C2_04620W_A, C2_04740C_A, C2_04750W_A, C2_04770W_A, C2_04850C_A, C2_05040C_A, C2_05510C_A, C2_05770W_A, C2_06090W_A, C2_06430C_A, C2_06440C_A, CIS302, C2_06560W_A,
C2_06570C_A, SKY2, C2_06890C_A, C2_06920C_A, C2_07140W_A, C2_07390C_A, C2_07430C_A, C2_07640W_A, C2_07650C_A, C2_07720C_A, C2_07810W_A, C2_08060W_A, C2_08100W_A, C2_08150W_A, C2_08320C_A, C2_08330W_A, C2_08340C_A, C2_08380C_A, C2_08400C_A, C2_08620W_A, C2_08630C_A, C2_08770C_A, IRF1, C2_08910C_A, C2_08920W_A,
C2_08950W_A, C2_08960C_A, C2_09050C_A, C2_09100C_A, C2_09250W_A, C2_09290W_A, C2_09420W_A, C2_09550C_A, C2_09620W_A, C2_09680W_A, C2_09970C_A, C2_09980W_A, C2_10300C_A, C2_10680W_A, C2_10870W_A, C3_00010C_A, C3_00030C_A, C3_00130C_A, C3_00140W_A, C3_00150W_A, C3_00160C_A, C3_00170C_A, C3_00190W_A, C3_00380C_A, C3_00470W_A,
C3_00730W_A, C3_00910W_A, C3_01020W_A, C3_01060W_A, C3_01070C_A, C3_01190C_A, C3_01690W_A, C3_02030W_A, C3_02260C_A, C3_02290W_A, C3_02330C_A, C3_02570W_A, C3_02710W_A, C3_02720W_A, C3_02910W_A, C3_02980C_A, C3_03020W_A, C3_03100C_A, C3_03150W_A, DNF1, C3_03370C_A, C3_03380W_A, C3_03460C_A, C3_03680W_A, C3_03690W_A,
C3_03980C_A, C3_04190W_A, C3_04310C_A, C3_04350C_A, C3_04360W_A, C3_04540C_A, C3_04720C_A, C3_04740C_A, C3_04840C_A, C3_04920C_A, C3_05250C_A, C3_05290C_A, C3_06140W_A, C3_06400C_A, C3_06520C_A, C3_06550C_A, C3_06660C_A, C3_06670C_A, C3_07110W_A, DRS2, EVP1, C3_07770C_A, C4_00050W_A, C4_00070C_A, C4_00250W_A,
C4_00410W_A, C4_00470C_A, C4_00710W_A, C4_00840W_A, C4_00860C_A, C4_00910C_A, C4_00920C_A, C4_01120C_A, C4_01290W_A, C4_01300W_A, C4_01420W_A, C4_01570C_A, C4_01580C_A, C4_01590C_A, C4_01800W_A, C4_01830C_A, C4_01860C_A, C4_01910W_A, C4_02330C_A, C4_02450W_A, C4_02510W_A, C4_02570C_A, CAC1, C4_02690W_A, C4_02920W_A,
C4_02930W_A, C4_03080W_A, C4_03090W_A, DNF3, C4_03190W_A, C4_03200C_A, AIF1, C4_03480C_A, C4_03770W_A, C4_03860C_A, C4_03880W_A, C4_03990C_A, C4_04240C_A, C4_04250W_A, C4_04380C_A, C4_04400C_A, OMA1, C4_04560C_A, C4_04620C_A, C4_04660C_A, C4_04670C_A, C4_04750W_A, C4_04760C_A, C4_04980W_A, C4_05250W_A,
C4_05790W_A, C4_05810W_A, C4_05900C_A, NUM11, C4_06140C_A, C4_06180C_A, C4_06370C_A, TCA17, C4_06660W_A, C4_06740C_A, MNN46, C4_07000W_A, C4_07010C_A, C4_07080C_A, C4_07200C_A, C4_07220C_A, C4_07240W_A, C4_07260W_A, C5_00060C_A, C5_00230C_A, C5_00330C_A, EIP1, C5_00380W_A, C5_00390C_A, C5_00400C_A,
C5_00510W_A, C5_00530W_A, C5_00840W_A, C5_01200W_A, C5_01220W_A, C5_01230C_A, C5_01260W_A, C5_01410C_A, C5_01440C_A, C5_02190C_A, SRG1, C5_02560C_A, C5_02680W_A, C5_02800C_A, C5_02810W_A, C5_02820C_A, C5_03000C_A, C5_03030W_A, C5_03150W_A, C5_03260C_A, C5_03300C_A, C5_03430W_A, C5_03490C_A, C5_03710C_A, C5_03870C_A,
C5_03880C_A, CSU52, C5_03930C_A, C5_03960W_A, CWC25, C5_04260W_A, C5_04390C_A, C5_04410C_A, C5_04420W_A, C5_04460C_A, C5_04480C_A, C5_04690C_A, C5_04960W_A, C5_05020C_A, C5_05040W_A, C5_05180W_A, C5_05210W_A, C5_05350W_A, RHT1, C6_00210W_A, C6_00270W_A, C6_00400C_A, C6_00490W_A, C6_00760W_A, C6_00890W_A,
C6_01450C_A, C6_01550C_A, C6_01560W_A, C6_01620W_A, C6_01780C_A, C6_01810W_A, CMI1, C6_02300C_A, C6_02310W_A, C6_02580W_A, C6_02620C_A, C6_02720C_A, C6_02790C_A, C6_02800W_A, C6_02990W_A, C6_03090W_A, C6_03260W_A, C6_03290W_A, C6_03300C_A, C6_03310W_A, C6_03330C_A, C6_03370W_A, C6_03520C_A, C6_03550C_A, C6_03740W_A,
PHO80, C6_03960W_A, C6_03990C_A, C6_04110W_A, C6_04120C_A, C6_04140C_A, C6_04150W_A, C6_04180W_A, C6_04230W_A, C6_04400W_A, C6_04470C_A, C6_04530C_A, C6_04550C_A, C6_04560W_A, C6_04650W_A, C7_00010C_A, C7_00130W_A, C7_00190W_A, C7_00230W_A, C7_00260C_A, C7_00350C_A, C7_00380W_A, C7_00410C_A, C7_00430W_A, C7_00630C_A,
C7_01040C_A, MSC3, C7_01100C_A, C7_01210C_A, C7_01230C_A, C7_01390W_A, SPC72, C7_01500W_A, C7_01510W_A, C7_01570C_A, C7_01690W_A, C7_01700W_A, NSL1, C7_01990C_A, C7_02000C_A, C7_02290W_A, C7_02370W_A, C7_02420C_A, C7_02430C_A, C7_02450W_A, C7_02460C_A, LSM4, C7_02540W_A, C7_02600C_A, C7_03150W_A,
C7_03160W_A, C7_03310W_A, C7_03350C_A, C7_03480W_A, C7_03500W_A, C7_03760W_A, C7_04240C_A, CAN2, CAN3, CAP1, CAR1, CAR2, CBF1, CBP1, CBR1, CCC2, CCN1, CDC11, CDC14, CDC3, CDC37, CDC39, CDC4, CDC47, CDC5,
CDC6, CDG1, CDR1, CDR11, CDR4, CEF1, CFL11, CFL2, CFL5, CHO1, CHS1, CHS2, CHS8, CHT2, CHT3, CIP1, CIS2, CLB2, CLB4, CLG1, CMK1, CNH1, CNT, COI1, CPH2,
CPR6, CRG1, CRH11, CRZ1, CR_00060C_A, CR_00110W_A, CR_00130C_A, CR_00220W_A, CR_00530W_A, CR_00600C_A, VHR1, CR_01220W_A, CR_01670W_A, CR_01720W_A, BIO4, CR_02120C_A, FRK1, CR_02270C_A, CR_02300C_A, CR_02320W_A, CR_02380C_A, CR_02440W_A, CR_02470W_A, CR_02510W_A, CR_02800C_A,
CR_03190C_A, CR_03250C_A, CR_03260W_A, VHT1, CR_03410W_A, CR_03480W_A, CR_03690W_A, CR_03780C_A, CR_03860C_A, CR_03870W_A, ARP5, CR_04650W_A, CR_04870C_A, CR_04970C_A, CR_05030W_A, CR_05310W_A, CR_05370W_A, CR_05540C_A, CR_05550C_A, CR_05580C_A, CR_05760C_A, CR_05770W_A, CR_05960W_A, CR_06010W_A, CR_06040W_A,
CR_06060W_A, CR_06070W_A, CR_06090W_A, CR_06100C_A, CR_06320C_A, CR_06380C_A, HRD1, CR_06500C_A, CR_06510W_A, CR_06650C_A, CR_06790C_A, CR_07120C_A, CR_07190W_A, CR_07460C_A, CR_07470W_A, CR_07540C_A, CR_07680C_A, CR_07820W_A, CR_07910C_A, CR_07920W_A, CR_08260C_A, CR_08270W_A, CR_08280W_A, CR_08290W_A, CR_08300C_A,
CR_08310C_A, CR_08420W_A, CR_08440W_A, CR_08450C_A, CR_08550W_A, CR_08720W_A, SLP3, CR_09040W_A, CR_09060W_A, CR_09070C_A, CR_09240C_A, CR_09440C_A, CR_09530C_A, CR_09560C_A, CR_09570W_A, GNP2, CR_10020C_A, CR_10060W_A, CR_10170C_A, CR_10290C_A, CR_10440W_A, VPS3, CR_10600C_A, CR_10610C_A, CR_10630W_A,
CR_10800C_A, CSA1, CSA2, CSC25, CSE4, CSM3, CSP2, CSR1, CTA24, CTF5, CTR1, CUE5, CUP1, CWH43, CWH8, DAL1, DBF2, DCC1, DCG1, DCP2, DDC1, DFG10, DFG16, DFI1, DHH1,
DIP5, DPB2, DPP1, DPP2, DPP3, DRE2, DUN1, DUT1, DYN1, ECE1, ECM14, ECM21, ECM22, EFG1, ENA2, ENA21, ENG1, EPL1, ERG10, ERG2, ERG24, ERG251, ERG3, ERG4, ERG5,
ERG7, ERG9, ERV46, ESP1, EXG2, FAB1, FAR1, FAS2, FCR3, FCY2, FCY24, FDH1, FET31, FET34, FET99, FGR34, FGR37, FGR41, FGR43, FGR6-1, FGR6-10, FGR6-3, FGR6-4, FLC1, FRE30,
FRE7, FRE9, FRP1, FRP2, FRS2, FTH1, FTR1, FUN31, GAD1, GAL102, GAP1, GAP2, GAP6, GCA1, GCA2, GCF1, GCN3, GDE1, GDH2, GEF2, GFA1, GIG1, GIN1, GIN4, GIT1,
GIT2, GNP1, GNP3, GOR1, GPA2, GPM2, GPX2, GPX3, GRE2, GWT1, HAC1, HAP2, HAP3, HAP43, HAT1, HBR1, HCH1, HCM1, HGC1, HGT1, HGT12, HGT16, HGT3, HGT4, HGT5,
HGT9, HHF1, HHF22, HHO1, HHT2, HHT21, HIP1, HIR1, HMG1, HMI1, HOL4, HRR25, HSE1, HSL1, HSP104, HSP70, HSP78, HSP90, HTA2, HTA3, HWP1, HYR1, IDH2, IFA14, IFA21,
IFM3, IFR2, IFU5, IHD1, IHD2, IME2, INP51, IPK2, IPT1, IQG1, IRA2, IRO1, IRR1, ISA1, IST2, ITR1, KAP120, KAR3, KAR9, KGD1, KGD2, KIC1, KIN2, KIN3, KIP4,
KIS1, KNS1, KRE5, KRE6, KSP1, LAP3, LIG4, LIP4, LIP8, LSC1, LSP1, MAC1, MAK32, MAL31, MCA1, MCD1, MCD4, MCM1, MCM6, MSC7, MDJ1, MDL1, MDN1, MED18, MED21,
MED3, MHP1, MID1, MIF2, MNN10, MNN12, MNN13, MNN14, MNN23, MNN24, MOB2, MPH1, MPS1, MRV2, MRV3, MRV4, MRV5, MRV6, MSB2, MSH2, MSH6, MSI3, MSS4, MUC1, MUM2,
MUQ1, MYO1, MYO5, NAG4, NCP1, NCR1, NDE1, NIK1, NOT5, NPL4, NPR1, NRM1, NUO1, NUP159, OFI1, OPT3, OPT4, OPT7, OPY2, ORC3, ORM1, PCL2, PDS5, PEP1, PEP3,
PEP8, PEX13, PEX4, PEX5, PGA1, PGA10, PGA11, PGA13, PGA18, PGA19, PGA23, PGA34, PGA37, PGA38, PGA4, PGA54, PGA57, PGA59, PGA6, PGA61, PGA7, PHM5, PHM7, PHO13, PHO23,
PHO4, PHO81, PHO89, PHR1, PLB3, PLB4.5, PLB5, PMC1, PMS1, PMT1, PMT6, POB3, POL1, POL3, POL30, POL93, POX18, PPH3, PRA1, PRO3, PRP22, PSF1, PSF3, PSP1, PST2,
PTH1, PTK2, PTP3, PTR22, PUP1, PUT1, PUT4, RAD1, RAD14, RAD51, RAP1, RAX1, RBD1, RBT4, RBT5, RFC3, RDH54, RDN5, REP1, RFA1, RFC5, RFX2, RGD3, RIA1, RIB4,
RIM101, RIM13, RIM21, RLM1, RMS1, RMT2, RNR1, RNR21, RNY11, ROB1, ROM2, ROT2, RPB11, RPN5, RPR1, RSR1, RTA2, RTA4, RVS167, SAC6, SAC7, SAP4, SAP5, SAP6, SBA1,
SCP1, SCR1, SCW11, SCW4, SDS22, SEC15, SEF1, SEF2, SEN1, SEO1, SFI1, SGA1, SGS1, SHA3, SHE3, SIR2, SIS1, SIT1, SKN7, SLN1, SMC1, SMC2, SMC3, SMC4, SMF12,
SMF3, SMI1, SMP3, SNF5, SNG4, SNM1, SNR52, SNR6, SOD3, SOD4, SOD5, SOD6, SPC98, SPO7, SPO72, SPT6, SRD1, SRR1, SSA2, SSK1, SSU81, SSY1, SSY5, STB3, STD1,
STE11, STE13, STI1, STP2, SUA71, SUC1, SUN41, SUR7, SUT1, SWE1, SWI4, SWI6, SWR1, SYN8, TBP1, TEF4, TEM1, TERT, THI13, THI20, TIP41, TLO10, TLO34, TOP2, TOR1,
TOS1, TOS4, TPS2, TRA1, TRY6, TSA1, TSA1B, TSM1, TUP1, TUS1, UBC4, UBP13, UGA1, UGA11, UGA3, UGA32, UGA6, ULP2, UME6, UPC2, USO5, UTR2, VAC8, VAM3, VCX1,
